gamma-resorcylate degradation II (MetaCyc pathway; reactions matched in BKMS-react)

1. 3-oxoadipate + NADP+ = 2-maleylacetate + NADPH + H+
   enzyme: maleylacetate reductase (EC 1.3.1.32)
   note: NAD+ (see R02988); natural substrates
   ids: KEGG R02989; MetaCyc MALEYLACETATE-REDUCTASE-RXN; BRENDA BR36814
2. 3-oxoadipate + NAD+ = 2-maleylacetate + NADH + H+
   enzyme: maleylacetate reductase (EC 1.3.1.32)
   note: NADP+ (see R02989); natural substrates
   ids: KEGG R02988; MetaCyc MALEYLACETATE-REDUCTASE-RXN_WOP; BRENDA BR36814_WOP
3. resorcinol + NADH + H+ + O2 = hydroxyquinol + NAD+ + H2O
   enzyme: resorcinol 4-hydroxylase (NADH) (EC 1.14.13.220); orcinol 2-monooxygenase (EC 1.14.13.6)
   note: natural substrates
   ids: MetaCyc RXN-17558; BRENDA BR51695
4. 2,6-dihydroxybenzoate = 1,3-dihydroxybenzene + CO2
   enzyme: gamma-resorcylate decarboxylase (EC 4.1.1.103)
   note: natural substrates
   ids: MetaCyc RXN-17555; BRENDA BR51788
5. hydroxyquinol + O2 = maleylacetate
   enzyme: catechol 1,2-dioxygenase (EC 1.13.11.1); hydroxyquinol 1,2-dioxygenase (EC 1.13.11.37); hydroquinone 1,2-dioxygenase (EC 1.13.11.66)
   note: multi-step reaction (see R04061+R03892); natural substrates, multi-step reaction
   ids: KEGG R03891; MetaCyc RXN-10137; SABIO-RK 3637; BRENDA BR40473
Gene names in square brackets are Swiss-Prot proteins with that EC number.